Reaction catalysed:
- N-succinyl-L-glutamate 5-semialdehyde + NAD(+) + H2O = N-succinyl-L-glutamate + NADH + 2 H(+)
Rhea reactions: N-succinyl-L-glutamate 5-semialdehyde + NAD(+) + H2O = N-succinyl-L-glutamate + NADH + 2 H(+) (RHEA:10812)
Pathways recorded on its proteins:
- Amino-acid degradation; L-arginine degradation via AST pathway; L-glutamate and succinate from L-arginine (134)

Swiss-Prot proteins (134 in 131 organisms):
- Acinetobacter baylyi (strain ATCC 33305 / BD413 / ADP1): astD (Q6FCQ0)
- Aeromonas hydrophila subsp. hydrophila (strain ATCC 7966 / DSM 30187 / BCRC 13018 / CCUG 14551 / JCM 1027 / KCTC 2358 / NCIMB 9240 / NCTC 8049): astD (A0KN18)
- Aeromonas salmonicida (strain A449): astD (A4SK35)
- Aliivibrio fischeri (strain ATCC 700601 / ES114) (Vibrio fischeri): astD (Q5E2G9)
- Aliivibrio fischeri (strain MJ11) (Vibrio fischeri): astD (B5FBM2)
- Aliivibrio salmonicida (strain LFI1238) (Vibrio salmonicida (strain LFI1238)): astD (B6EML5)
- Burkholderia ambifaria (strain ATCC BAA-244 / DSM 16087 / CCUG 44356 / LMG 19182 / AMMD) (Burkholderia cepacia (strain AMMD)): astD (Q0BGV0)
- Burkholderia ambifaria (strain MC40-6): astD (B1YW19)
- Burkholderia cenocepacia (strain ATCC BAA-245 / DSM 16553 / LMG 16656 / NCTC 13227 / J2315 / CF5610) (Burkholderia cepacia (strain J2315)): astD (B4ECZ8)
- Burkholderia cenocepacia (strain HI2424): astD (A0K608)
- Burkholderia lata (strain ATCC 17760 / DSM 23089 / LMG 22485 / NCIMB 9086 / R18194 / 383): astD (Q39I25)
- Burkholderia mallei (strain ATCC 23344): astD (Q62LN5)
- Burkholderia mallei (strain SAVP1): astD (A1V675)
- Burkholderia multivorans (strain ATCC 17616 / 249): astD (A9AD19)
- Burkholderia orbicola (strain AU 1054): astD (Q1BXP1)
- Burkholderia orbicola (strain MC0-3): astD (B1JYT5)
- Burkholderia pseudomallei (strain 1106a): astD (A3NXG2)
- Burkholderia pseudomallei (strain 1710b): astD (Q3JQC6)
- Burkholderia pseudomallei (strain 668): astD (A3NBM7)
- Burkholderia pseudomallei (strain K96243): astD (Q63SD7)
- Burkholderia thailandensis (strain ATCC 700388 / DSM 13276 / CCUG 48851 / CIP 106301 / E264): astD (Q2SXN9)
- Burkholderia vietnamiensis (strain G4 / LMG 22486) (Burkholderia cepacia (strain R1808)): astD (A4JCW0)
- Caulobacter sp. (strain K31): astD (B0T8I8)
- Caulobacter vibrioides (strain ATCC 19089 / CIP 103742 / CB 15) (Caulobacter crescentus): astD1 (Q9AAL5), astD2 (Q9A7W2)
- Chromobacterium violaceum (strain ATCC 12472 / DSM 30191 / JCM 1249 / CCUG 213 / NBRC 12614 / NCIMB 9131 / NCTC 9757 / MK): astD (Q7NXX7)
- Chromohalobacter israelensis (strain ATCC BAA-138 / DSM 3043 / CIP 106854 / NCIMB 13768 / 1H11) (Chromohalobacter salexigens): astD (Q1QTQ7)
- Citrobacter koseri (strain ATCC BAA-895 / CDC 4225-83 / SGSC4696): astD (A8AHD8)
- Colwellia psychrerythraea (strain 34H / ATCC BAA-681) (Vibrio psychroerythus): astD (Q488Y0)
- Cronobacter sakazakii (strain ATCC BAA-894) (Enterobacter sakazakii): astD (A7MNV8)
- Ectopseudomonas mendocina (strain ymp) (Pseudomonas mendocina): astD (A4XWE7)
- Enterobacter sp. (strain 638): astD (A4W9J7)
- Erwinia tasmaniensis (strain DSM 17950 / CFBP 7177 / CIP 109463 / NCPPB 4357 / Et1/99): astD (B2VJX8)
- Escherichia coli (strain 55989 / EAEC): astD (B7L6M0)
- Escherichia coli (strain ATCC 8739 / DSM 1576 / NBRC 3972 / NCIMB 8545 / WDCM 00012 / Crooks): astD (B1IPI4)
- Escherichia coli (strain K12 / DH10B): astD (B1XGK7)
- Escherichia coli (strain K12 / MC4100 / BW2952): astD (C4ZZA2)
- Escherichia coli (strain K12): astD (P76217)
- Escherichia coli (strain SE11): astD (B6IBG6)
- Escherichia coli (strain SMS-3-5 / SECEC): astD (B1LDY5)
- Escherichia coli (strain UTI89 / UPEC): astD (Q1RB47)
- Escherichia coli O127:H6 (strain E2348/69 / EPEC): astD (B7USC7)
- Escherichia coli O139:H28 (strain E24377A / ETEC): astD (A7ZML4)
- Escherichia coli O157:H7: astD (Q7ADE6)
- Escherichia coli O157:H7 (strain EC4115 / EHEC): astD (B5YQ33)
- Escherichia coli O17:K52:H18 (strain UMN026 / ExPEC): astD (B7N582)
- Escherichia coli O45:K1 (strain S88 / ExPEC): astD (B7MAV7)
- Escherichia coli O6:H1 (strain CFT073 / ATCC 700928 / UPEC): astD (Q8FH01)
- Escherichia coli O6:K15:H31 (strain 536 / UPEC): astD (Q0TH84)
- Escherichia coli O7:K1 (strain IAI39 / ExPEC): astD (B7NT31)
- Escherichia coli O8 (strain IAI1): astD (B7M1F8)
- Escherichia coli O81 (strain ED1a): astD (B7MVM5)
- Escherichia coli O9:H4 (strain HS): astD (A8A0T8)
- Escherichia fergusonii (strain ATCC 35469 / DSM 13698 / CCUG 18766 / IAM 14443 / JCM 21226 / LMG 7866 / NBRC 102419 / NCTC 12128 / CDC 0568-73): astD (B7LQ46)
- Hahella chejuensis (strain KCTC 2396): astD (Q2SKP1)
- Idiomarina loihiensis (strain ATCC BAA-735 / DSM 15497 / L2-TR): astD (Q5QVX3)
- Klebsiella pneumoniae subsp. pneumoniae (strain ATCC 700721 / MGH 78578): astD (A6T7T5)
- Legionella pneumophila (strain Corby): astD (A5ICK3)
- Legionella pneumophila (strain Lens): astD (Q5WVZ4)
- Legionella pneumophila (strain Paris): astD (Q5X4K4)
- Legionella pneumophila subsp. pneumophila (strain Philadelphia 1 / ATCC 33152 / DSM 7513): astD (Q5ZUT5)
- Marinobacter nauticus (strain ATCC 700491 / DSM 11845 / VT8) (Marinobacter aquaeolei): astD (A1U5W8)
- Novosphingobium aromaticivorans (strain ATCC 700278 / DSM 12444 / CCUG 56034 / CIP 105152 / NBRC 16084 / F199): astD (Q2G9T9)
- Paraburkholderia xenovorans (strain LB400): astD (Q141D3)
- Photobacterium profundum (strain SS9): astD (Q6LVE5)
- Photorhabdus laumondii subsp. laumondii (strain DSM 15139 / CIP 105565 / TT01) (Photorhabdus luminescens subsp. laumondii): astD (Q7N2G9)
- Pseudoalteromonas atlantica (strain T6c / ATCC BAA-1087): astD (Q15Y60)
- Pseudoalteromonas translucida (strain TAC 125): astD1 (Q3IFT7), astD2 (Q3IC91)
- Pseudomonas aeruginosa (strain ATCC 15692 / DSM 22644 / CIP 104116 / JCM 14847 / LMG 12228 / 1C / PRS 101 / PAO1): astD (O50174)
- Pseudomonas entomophila (strain DSM 28517 / CCUG 61470 / CECT 7985 / L48): astD (Q1I6Z5)
- Pseudomonas fluorescens (strain ATCC BAA-477 / NRRL B-23932 / Pf-5): astD (Q4K837)
- Pseudomonas fluorescens (strain Pf0-1): astD (Q3K885)
- Pseudomonas fluorescens (strain SBW25): astD (C3JXY7)
- Pseudomonas putida (strain ATCC 47054 / DSM 6125 / CFBP 8728 / NCIMB 11950 / KT2440): astD (Q88EI4)
- Pseudomonas putida (strain ATCC 700007 / DSM 6899 / JCM 31910 / BCRC 17059 / LMG 24140 / F1): astD (A5W0D5)
- Pseudomonas putida (strain GB-1): astD (B0KR47)
- Pseudomonas putida (strain W619): astD (B1JCH3)
- Pseudomonas savastanoi pv. phaseolicola (strain 1448A / Race 6) (Pseudomonas syringae pv. phaseolicola (strain 1448A / Race 6)): astD (Q48G19)
- Pseudomonas syringae pv. syringae (strain B728a): astD (Q4ZQH8)
- Pseudomonas syringae pv. tomato (strain ATCC BAA-871 / DC3000): astD (Q885J7)
- Salmonella agona (strain SL483): astD (B5F7J0)
- Salmonella arizonae (strain ATCC BAA-731 / CDC346-86 / RSK2980): astD (A9MFG0)
- Salmonella dublin (strain CT_02021853): astD (B5FJD6)
- Salmonella enteritidis PT4 (strain P125109): astD (B5QWI8)
- Salmonella gallinarum (strain 287/91 / NCTC 13346): astD (B5RAZ9)
- Salmonella heidelberg (strain SL476): astD (B4TGE2)
- Salmonella newport (strain SL254): astD (B4T3Z6)
- Salmonella paratyphi A (strain AKU_12601): astD (B5BA70)
- Salmonella paratyphi A (strain ATCC 9150 / SARB42): astD (Q5PHC0)
- Salmonella paratyphi B (strain ATCC BAA-1250 / SPB7): astD (A9N276)
- Salmonella paratyphi C (strain RKS4594): astD (C0Q6X8)
- Salmonella schwarzengrund (strain CVM19633): astD (B4TUC3)
- Salmonella typhi: astD (Q8Z6G1)
- Salmonella typhimurium (strain LT2 / SGSC1412 / ATCC 700720): astD (Q8ZPV0)
- Serratia proteamaculans (strain 568): astD (A8GFQ3)
- Shewanella baltica (strain OS155 / ATCC BAA-1091): astD (A3D039)
- Shewanella baltica (strain OS185): astD (A6WST7)
- Shewanella baltica (strain OS195): astD (A9L3U4)
- Shewanella baltica (strain OS223): astD (B8EBC2)
- Shewanella denitrificans (strain OS217 / ATCC BAA-1090 / DSM 15013): astD1 (Q12QD2), astD2 (Q12JA9)
- Shewanella frigidimarina (strain NCIMB 400): astD (Q07XY1)
- Shewanella halifaxensis (strain HAW-EB4): astD (B0TU38)
- Shewanella oneidensis (strain ATCC 700550 / JCM 31522 / CIP 106686 / LMG 19005 / NCIMB 14063 / MR-1): astD (Q8EJ54)
- Shewanella pealeana (strain ATCC 700345 / ANG-SQ1): astD (A8H8E0)
- Shewanella piezotolerans (strain WP3 / JCM 13877): astD (B8CIT6)
- Shewanella putrefaciens (strain CN-32 / ATCC BAA-453): astD (A4Y344)
- Shewanella sediminis (strain HAW-EB3): astD (A8FRE9)
- Shewanella sp. (strain ANA-3): astD (A0KST2)
- Shewanella sp. (strain W3-18-1): astD (A1RNU4)
- Shewanella woodyi (strain ATCC 51908 / MS32): astD (B1KDF2)
- Shigella boydii serotype 18 (strain CDC 3083-94 / BS512): astD (B2U3C8)
- Shigella boydii serotype 4 (strain Sb227): astD (Q321N8)
- Shigella dysenteriae serotype 1 (strain Sd197): astD (Q32G88)
- Shigella flexneri: astD (Q7UCI7)
- Shigella flexneri serotype 5b (strain 8401): astD (Q0T4V3)
- Sorangium cellulosum (strain So ce56) (Polyangium cellulosum (strain So ce56)): astD (A9EN94)
- Sphingopyxis alaskensis (strain DSM 13593 / LMG 18877 / RB2256) (Sphingomonas alaskensis): astD (Q1GV29)
- Vibrio atlanticus (strain LGP32) (Vibrio splendidus (strain Mel32)): astD (B7VLI4)
- Vibrio campbellii (strain ATCC BAA-1116): astD (A7MX96)
- Vibrio cholerae serotype O1 (strain ATCC 39315 / El Tor Inaba N16961): astD (Q9KNW4)
- Vibrio cholerae serotype O1 (strain ATCC 39541 / Classical Ogawa 395 / O395): astD (A5F529)
- Vibrio cholerae serotype O1 (strain M66-2): astD (C3LRS7)
- Vibrio parahaemolyticus serotype O3:K6 (strain RIMD 2210633): astD (Q87L22)
- Vibrio vulnificus (strain CMCP6): astD (Q8DCS9)
- Vibrio vulnificus (strain YJ016): astD (Q7MH21)
- Yersinia pestis: astD (Q9ZC68)
- Yersinia pestis (strain Pestoides F): astD (A4TJU5)
- Yersinia pestis bv. Antiqua (strain Angola): astD (A9QZ61)
- Yersinia pestis bv. Antiqua (strain Antiqua): astD (Q1C8A9)
- Yersinia pseudotuberculosis serotype I (strain IP32953): astD (Q66B19)
- Yersinia pseudotuberculosis serotype IB (strain PB1/+): astD (B2K296)
- Yersinia pseudotuberculosis serotype O:3 (strain YPIII): astD (B1JMD1)

This is EC 1.2.1.71, succinylglutamate-semialdehyde dehydrogenase.
Other names: N-succinylglutamate 5-semialdehyde dehydrogenase; SGSD; succinylglutamic semialdehyde dehydrogenase
Class: Oxidoreductases (EC 1.-.-.-) > Acting on the aldehyde or oxo group of donors (EC 1.2.-.-) > With NAD(+) or NADP(+) as acceptor (EC 1.2.1.-)
Comments:
- This is the fourth enzyme in the arginine succinyltransferase (AST) pathway for the catabolism of arginine.
- This pathway converts the carbon skeleton of arginine into glutamate, with the concomitant production of ammonia and conversion of succinyl-CoA into succinate and CoA.
- The five enzymes involved in this pathway are EC 2.3.1.109, EC 3.5.3.23, EC 2.6.1.11, EC 1.2.1.71 and EC 3.5.1.96.
